mmu-miR-181b-5p
Mus musculus, miRTarBase

Content: experimentally tested microRNA to target interactions; genes are those of the organism named

Repressed targets with strong evidence (9):
- Aicda (activation-induced cytidine deaminase): Luciferase reporter assay, Microarray, qRT-PCR, Western blot (site AAGCAACCTCCTGGAATGTCACACGTGA, ACCGCCAGAGCAATGATGTAACTGAGCTTG); PMID 18762567
- Cbx7 (chromobox 7): ChIP-seq, Luciferase reporter assay; PMID 22226354
- Hspa5 (heat shock protein family A (Hsp70) member 5): Luciferase reporter assay, qRT-PCR, Western blot; PMID 23900885
- Il6 (interleukin 6): Luciferase reporter assay; PMID 25762865
- Notch1 (notch 1): Luciferase reporter assay, qRT-PCR, Western blot; PMID 27722924
- Six2 (sine oculis-related homeobox 2): Luciferase reporter assay, qRT-PCR, Western blot; PMID 24055707
- Tgfb1 (transforming growth factor, beta 1): Luciferase reporter assay; PMID 28323879
- Timp3 (tissue inhibitor of metalloproteinase 3): Luciferase reporter assay, qRT-PCR, Western blot; PMID 20023698
- Uchl1 (ubiquitin carboxy-terminal hydrolase L1): Luciferase reporter assay, qRT-PCR, Western blot; PMID 23900885

Weak evidence from HITS-CLIP, PMID 19536157 (2):
- Arhgef15 (Rho guanine nucleotide exchange factor 15)
- Ms4a4c (membrane-spanning 4-domains, subfamily A, member 4C)

Weak evidence from HITS-CLIP, PMID 21258322 (11):
- Smarca4 (SWI/SNF related, matrix associated, actin dependent regulator of chromatin, subfamily a, member 4)
- Adamts9 (ADAM metallopeptidase with thrombospondin type 1 motif 9)
- Clmn (calmin)
- H2-D1 (histocompatibility 2, D region locus 1)
- Dagla (diacylglycerol lipase, alpha)
- Itpk1 (inositol 1,3,4-triphosphate 5/6 kinase)
- Ikzf2 (IKAROS family zinc finger 2)
- Gpd1l (glycerol-3-phosphate dehydrogenase 1-like)
- Zfp689 (zinc finger protein 689)
- Aqp3 (aquaporin 3)
- 4930563E22Rik (RIKEN cDNA 4930563E22 gene)

Weak evidence from HITS-CLIP, PMID 23142080 (3):
- Ebf3 (early B cell factor 3)
- Lnpk (lunapark, ER junction formation factor)
- Nacc1 (nucleus accumbens associated 1, BEN and BTB (POZ) domain containing)

Weak evidence from HITS-CLIP, PMID 23597149 (1):
- Disp3 (dispatched RND transporter family member 3)

Weak evidence from HITS-CLIP, PMID 25083871 (12):
- Ap1g1 (adaptor protein complex AP-1, gamma 1 subunit)
- Atp2a2 (ATPase, Ca++ transporting, cardiac muscle, slow twitch 2)
- Bnc2 (basonuclin zinc finger protein 2)
- Magea5 (MAGE family member A5)
- Osbpl3 (oxysterol binding protein-like 3)
- Pabir2 (PABIR family member 2)
- Rad51d (RAD51 paralog D)
- Sgpp1 (sphingosine-1-phosphate phosphatase 1)
- Spp1 (secreted phosphoprotein 1)
- Stk32a (serine/threonine kinase 32A)
- Trim2 (tripartite motif-containing 2)
- Tulp3 (TUB like protein 3)
